(5Z)-dodec-5-enoyl-CoA (cpd34875) in ModelSEED biochemistry

formula C33H52N7O17P3S, charge -4, mass 943.792; SMILES CCCCCC/C=C\CCCC(=O)SCCNC(=O)CCNC(=O)[C@H](O)C(C)(C)COP(=O)([O-])OP(=O)([O-])OC[C@H]1O[C@@H](n2cnc3c(N)ncnc32)[C@H](O)[C@@H]1OP(=O)([O-])[O-]; InChIKey RCVJZGBRLGUTKT-CGGPSVLLSA-J

Synonyms: (5Z)-dodecenoyl-CoA; 12:1(n-7)-CoA; 12:1-delta5-CoA; cis-5-dodecenoyl-CoA

MetaCyc CPD-19148

Consumed in:
- Acetyl-CoA + (5Z)-dodec-5-enoyl-CoA <=> CoA + 3-oxo-(7Z)-tetradecenoyl-CoA (rxn42288)
- ETF-Oxidized + (5Z)-dodec-5-enoyl-CoA <=> ETF-Reduced + (2E,5Z)-dodecenoyl-CoA (rxn47726)